# wecE, TDP-4-oxo-6-deoxy-D-glucose transaminase (Escherichia coli K-12)

Lipid-related gene in the LIPID MAPS Proteome Database (LMP007640). Gene ID 948296. UniProt P27833.

Synonyms: ECK3783; JW3765; rff; rffA; yifI
Biophysicochemical Properties: Kinetic parameters: KM=0.11 mM for TDP-4-keto-6-deoxy-D-glucose {ECO:0000269 PubMed:15271350}; pH dependence: Optimum pH is 7.5. {ECO:0000269 PubMed:15271350}; Temperature dependence: Optimum temperature is 37 degrees Celsius. {ECO:0000269 PubMed:15271350};
Catalytic Activity: dTDP-4-amino-4,6-dideoxy-alpha-D-galactose + 2-oxoglutarate = dTDP-4-dehydro-6-deoxy-alpha-D-galactose + L- glutamate. {ECO:0000269 PubMed:15271350}.
Cofactor: Name=pyridoxal 5'-phosphate; Xref=ChEBI:CHEBI:597326; Evidence={ECO:0000305};
Function: Sugar aminotransferase involved in enterobacterial common antigen (ECA) elongation. {ECO:0000269 PubMed:15271350}.
Pathway: Bacterial outer membrane biogenesis; LPS O-antigen biosynthesis.
Similarity: Belongs to the DegT/DnrJ/EryC1 family. {ECO:0000305}.
BioCyc pathways: dTDP-N-acetylthomosamine biosynthesis; enterobacterial common antigen biosynthesis; superpathway of dTDP-glucose-derived O-antigen building blocks biosynthesis
GO function: dTDP-4-amino-4,6-dideoxygalactose transaminase activity (IDA); pyridoxal phosphate binding (IEA)
GO process: enterobacterial common antigen biosynthetic process (IMP); athwayPO antigen biosynthetic process (IEA)
Domains: DegT/StrS_aminotransferase; ECA_WecE; Pyridoxal phosphate-dependent transferase; Pyridoxal phosphate-dependent transferase, major region, subdomain 1; Pyridoxal phosphate-dependent transferase, major region, subdomain 2